Relations of Homo sapiens PUS10 in Comparative Toxicogenomics Database, through Pathway Commons

PUS10 is affected by (-)-epigallocatechin 3-gallate [PMID 22079256]; 17beta-estradiol [PMID 31614463]; Lactic Acid [PMID 30851411]; N(alpha)-methyl-L-tryptophan [PMID 31054353]; Resveratrol [PMID 23557933]; aflatoxin B1 [PMID 20106945]; all-trans-retinoic acid [PMID 33167477]; atrazine [PMID 22378314]; benzo[a]pyrene [PMID 32234424]; benzo[a]pyrene diol epoxide I [PMID 26238291]; bisphenol A [PMID 25181051, 30903817, 31601247]; butanal [PMID 26079696]; copper(II) sulfate [PMID 19549813]; cyclosporin A [PMID 20106945, 25562108]; dicrotophos [PMID 28302478]; diuron [PMID 35967413]; doxorubicin [PMID 29803840]; fulvestrant [PMID 31601247]; paracetamol [PMID 21420995, 22230336, 29067470]; potassium chromate [PMID 22079256]; quercetin [PMID 21632981].